Candidate Mus musculus genes, from OCR of the figure and alias matching: hs, pc, H2-S, Hbegf, Myc

Caption: Exogenous H2S restores PC-induced cardioprotection by up-regulating the HB-EGF/EGFR pathway, which activates the ERK1/2-c-myc (and fos and c-jun) and PI3K-Akt-GSK-3β pathways in the aged cardiomyocytes. Endogenous H2S is decreased and then leads to loss of the protective role of PC in the aged cardiomyocytes. Supplementation of exogenous H2S up-regulates the HB-EGF/EGFR pathway, which activates the ERK1/2-c-myc (and fos and c-jun) and PI3K-Akt-GSK-3β pathways, which inhibits apoptosis via down-regulating the mitochondrial apoptosis pathway (Cyt c-caspase-3) by decreasing the release of Cyt-c and the expression of caspase-3, and -9 and increasing the expression of Bcl-2. Finally, PC-induced cardioprotection is restored.
Paper: H2S restores the cardioprotective effects of ischemic post-conditioning by upregulating HB-EGF/EGFR signaling. Yuanzhou Zhang, et al. Aging (Albany NY). 2019 Mar 31;11(6):1745-1758. PMC6461169, F8
Pathway figure: Exogenous H2S restores PC-induced cardioprotection by up-regulating the HB-EGF/EGFR pathway, which activates the ERK1/2-c-myc (and fos and c-jun) and PI3K-Akt-GSK-3B pathways in the aged cardiomyocytes
